Fatty acid beta-oxidation in Pseudomonas fluorescens (strain ATCC BAA-477 / NRRL B-23932 / Pf-5)

Class: Lipid metabolism

Member: 3-ketoacyl-CoA thiolase, gene fadA (PFL_1941), UniProt Q4KFC3, EC 2.3.1.16
  an acyl-CoA + acetyl-CoA = a 3-oxoacyl-CoA + CoA [RHEA:21564]
  Location: Cytoplasm
  Evidence for the pathway: by sequence model
Member: Fatty acid oxidation complex subunit alpha, gene fadB (PFL_1940), UniProt Q4KFC4, EC 4.2.1.17, 5.1.2.3, 5.3.3.8, 1.1.1.35
  a (3S)-3-hydroxyacyl-CoA + NAD(+) = a 3-oxoacyl-CoA + NADH + H(+) [RHEA:22432]
  a (3S)-3-hydroxyacyl-CoA = a (2E)-enoyl-CoA + H2O [RHEA:16105]
  a 4-saturated-(3S)-3-hydroxyacyl-CoA = a (3E)-enoyl-CoA + H2O [RHEA:20724]
  (3S)-3-hydroxybutanoyl-CoA = (3R)-3-hydroxybutanoyl-CoA [RHEA:21760]
  a (3Z)-enoyl-CoA = a 4-saturated (2E)-enoyl-CoA [RHEA:45900]
  a (3E)-enoyl-CoA = a 4-saturated (2E)-enoyl-CoA [RHEA:45228]
  Function: Involved in the aerobic and anaerobic degradation of long-chain fatty acids via beta-oxidation cycle. Catalyzes the formation of 3-oxoacyl-CoA from enoyl-CoA via L-3-hydroxyacyl-CoA. It can also use D-3-hydroxyacyl-CoA and cis-3-enoyl-CoA as substrate.
  Evidence for the pathway: by sequence model
